PHKG1 (phosphorylase kinase catalytic subunit gamma 1)
Bos taurus, PhosphoSitePlus kinase-substrate dataset

Notation: residue and position, then seven residues on each side, with modifiable residues in lower case

Substrates (2):
- GAP43 (growth associated protein 43): S41 AATKIQAsFRGHITR in IQ (in vitro, human kinase)
- NRGN (neurogranin): S36 AAAKIQAsFRGHMAR in IQ (in vitro, human kinase)
